Relations of Homo sapiens NRBF2 in PhosphoSitePlus, through Pathway Commons

NRBF2 has its phosphorylation controlled by MTOR [PMID 17287340, 19369195, 19413330, 20097925, 21983960, 22424773 and 7 more].